MNXR182341: limonene,NAD(P)H:oxygen oxidoreductase

Reaction: NADH + (4R)-limonene + H(+) + O2 = (4R)-limonene 1beta,2beta-epoxide + NAD(+) + H2O
Mass and charge balanced.
Compounds:
- NADH (MNXM10; chebi:57945), C21H27N7O14P2, charge -2, SMILES NC(=O)C1=CN([C@@H]2O[C@H](COP(=O)([O-])OP(=O)([O-])OC[C@H]3O[C@@H](N4C=NC5=C4N=CN=C5N)[C@H](O)[C@@H]3O)[C@@H](O)[C@H]2O)C=CC1
- (4R)-limonene (MNXM1372147; chebi:15382), C10H16, charge 0, SMILES C=C(C)[C@H]1CC=C(C)CC1
- H(+) (MNXM1; mnx:PROTON), H, charge 1, SMILES [H+]
- O2 (MNXM735438; chebi:15379), O2, charge 0, SMILES O=O
- (4R)-limonene 1beta,2beta-epoxide (MNXM2892; chebi:35669), C10H16O, charge 0, SMILES C=C(C)[C@@H]1CC[C@@]2(C)O[C@H]2C1
- NAD(+) (MNXM8; chebi:57540), C21H26N7O14P2, charge -1, SMILES NC(=O)C1=CC=C[N+]([C@@H]2O[C@H](COP(=O)([O-])OP(=O)([O-])OC[C@H]3O[C@@H](N4C=NC5=C4N=CN=C5N)[C@H](O)[C@@H]3O)[C@@H](O)[C@H]2O)=C1
- H2O (WATER; mnx:WATER), H2O, charge 0, SMILES [H]O[H]
EC numbers: 1.14.13.107 (limonene 1,2-monooxygenase)

The same reaction in each source database:
- ModelSEED rxn37415 (limonene,NAD(P)H:oxygen oxidoreductase; RXN-9407.c.metaexp.CPD-10140_NAD_NADH; limonene 1,2-monooxygenase): NADH + O2 + H+ + (+)-Limonene = H2O + NAD + (+)-(1R,4R)-limonene-1,2- epoxide
